GTF2A1: pathway-derived functional interactions
Reactome functional interaction network. Organism: Homo sapiens.

GTF2A1 acts on [catalysis, same complex, shared input] ELL, ELL2, ELL3, ICE1, ICE2, INTS1, INTS10, INTS11, INTS12, INTS13, INTS14, INTS2, INTS3, INTS4, INTS5, INTS6, INTS7, INTS8, INTS9, NABP1, NABP2, ZC3H8.
GTF2A1 is acted on by [activation, same complex, shared input] CARM1, ESR1, KAT2B, NCOA3.
GTF2A1 is acted on by [activation] CREBBP, DKFZP761C0417, MEF2C, NCOA2, PCF11, RXRA, SSU72, SUPT4H1, SUPT5H.
GTF2A1 is acted on by [catalysis, same complex, shared input] CCNH, CDK7, ERCC2, ERCC3, GTF2F1, GTF2F2, GTF2H1, GTF2H2, GTF2H3, GTF2H4, GTF2H5, MNAT1, POLR2A, POLR2B, POLR2C, POLR2D, POLR2E, POLR2F, POLR2G, POLR2H, POLR2I, POLR2J, POLR2K, POLR2L.
GTF2A1 is acted on by [expression control] MAX, USF1.
GTF2A1 is functionally linked, without direction, to [same complex, same reaction] ACTB.
GTF2A1 is functionally linked, without direction, to [same complex, shared input] ARID1A, ATF2, CCNK, CCNT1, CCNT2, CDK9, CITED1, DDX5, EP300, FOXA1, GATA3, GTF2B, GTF2E1, GTF2E2, IRF-1, IRF2, IRF3, IRF7, JUN, KAT5, NCBP1, NCBP2, NCOA1, PHAX, POU2F1, POU2F2, PRMT1, RELA, RPAP2, RPRD1A, RPRD1B, RPRD2, SMARCC2, SNAPC1, SNAPC2, SNAPC3, SNAPC4, SNAPC5, SP1, SRRT, TAF1, TAF10, TAF11, TAF12, TAF13, TAF15, TAF1L, TAF2, TAF3, TAF4, TAF4B, TAF5, TAF6, TAF7, TAF8, TAF9, TAF9B, TBP, ZNF143.
GTF2A1 is functionally linked, without direction, to [same complex] GTF2A2, GTF3A, NR3C1, POLR2.